Operon: dinI
Organism: Escherichia coli K-12 MG1655
Source: RegulonDB 14.5
Location: 1121242-1121487, reverse strand
Promoter sequences: the transcription start is the capital letter

Genes in order:
1. dinI (b1061): DNA damage-inducible protein I

Transcription units:
- dinI, from promoter dinIp (sigma70), start -22 from dinI, sequence aaacaataaaaatcgtagcttcctgttgtcattaggttattttacctgtataaataaccaGtatattcaacagggggctat; repressed by NagC, LexA. Weak evidence.
